Regulon: SO4326 regulon
Species: Shewanella sediminis HAW-EB3
Database: RegPrecise 3
Biological process: Multidrug resistance
Regulator family: TetR
Regulator locus tag: Ssed_4148
Regulog: SO4326 - Shewanellaceae
Regulator type: Transcription factor
Regulation mode: repressor
Size: 3 genes in 1 operons
Method: comparative genomics reconstruction; positions are relative to the first gene's start codon

Regulated operons:
Operon vexR-vexB-vexA
  Site: GTGAATGAACGTTCATTCAG at 0 (score 7.1)
  vexR (Ssed_4148): putative bile resistance transcriptional regulator VexR, TetR family
  vexB (Ssed_4149): Probable Co/Zn/Cd efflux system membrane fusion protein
  vexA (Ssed_4150): Cation/multidrug efflux pump
